Tetradecanoylphorbol Acetate (part 3 of 18)
Oryctolagus cuniculus, Comparative Toxicogenomics Database, MeSH D013755

- [Tetradecanoylphorbol Acetate co-treated with Ionomycin] results in decreased expression of C5AR1 mRNA (PMID 25613284)
- [Tetradecanoylphorbol Acetate co-treated with Ionomycin] results in decreased expression of CA13 mRNA (PMID 25613284)
- [Tetradecanoylphorbol Acetate co-treated with Ionomycin] results in increased expression of CA2 mRNA (PMID 25613284)
- [Tetradecanoylphorbol Acetate co-treated with Ionomycin] results in decreased expression of CA4 mRNA (PMID 25613284)
- [Tetradecanoylphorbol Acetate co-treated with Ionomycin] results in decreased expression of CA5B mRNA (PMID 25613284)
- [Tetradecanoylphorbol Acetate co-treated with Ionomycin] results in increased expression of CAAP1 mRNA (PMID 25613284)
- [Tetradecanoylphorbol Acetate co-treated with Ionomycin] results in increased expression of CAB39 mRNA (PMID 25613284)
- [Tetradecanoylphorbol Acetate co-treated with Ionomycin] results in decreased expression of CAB39L mRNA (PMID 25613284)
- [Tetradecanoylphorbol Acetate co-treated with Ionomycin] results in decreased expression of CACNA2D1 mRNA (PMID 25613284)
- [Tetradecanoylphorbol Acetate co-treated with Ionomycin] results in decreased expression of CACUL1 mRNA (PMID 25613284)
- [Tetradecanoylphorbol Acetate co-treated with Ionomycin] results in increased expression of CACYBP mRNA (PMID 25613284)
- [Tetradecanoylphorbol Acetate co-treated with Ionomycin] results in decreased expression of CAGE1 mRNA (PMID 25613284)
- [Tetradecanoylphorbol Acetate co-treated with Ionomycin] results in decreased expression of CALCOCO1 mRNA (PMID 25613284)
- [Tetradecanoylphorbol Acetate co-treated with Ionomycin] results in decreased expression of CALCOCO2 mRNA (PMID 25613284)
- [Tetradecanoylphorbol Acetate co-treated with Ionomycin] results in decreased expression of CALCRL mRNA (PMID 25613284)
- [Tetradecanoylphorbol Acetate co-treated with Ionomycin] results in decreased expression of CALD1 mRNA (PMID 25613284)
- [Tetradecanoylphorbol Acetate co-treated with Ionomycin] results in decreased expression of CALHM2 mRNA (PMID 25613284)
- [Tetradecanoylphorbol Acetate co-treated with Ionomycin] results in decreased expression of CALHM6 mRNA (PMID 25613284)
- [Tetradecanoylphorbol Acetate co-treated with Ionomycin] results in increased expression of CALM2 mRNA (PMID 25613284)
- [Tetradecanoylphorbol Acetate co-treated with Ionomycin] results in increased expression of CALM3 mRNA (PMID 25613284)
- [Tetradecanoylphorbol Acetate co-treated with Ionomycin] results in decreased expression of CALML4 mRNA (PMID 25613284)
- [Tetradecanoylphorbol Acetate co-treated with Ionomycin] results in decreased expression of CAMK1D mRNA (PMID 25613284)
- [Tetradecanoylphorbol Acetate co-treated with Ionomycin] results in increased expression of CAMK2D mRNA (PMID 25613284)
- [Tetradecanoylphorbol Acetate co-treated with Ionomycin] results in decreased expression of CAMK2G mRNA (PMID 25613284)
- [Tetradecanoylphorbol Acetate co-treated with Ionomycin] results in increased expression of CAMK2N1 mRNA (PMID 25613284)
- [Tetradecanoylphorbol Acetate co-treated with Ionomycin] results in decreased expression of CAMK4 mRNA (PMID 25613284)
- [Tetradecanoylphorbol Acetate co-treated with Ionomycin] results in increased expression of CAMKK2 mRNA (PMID 25613284)
- [Tetradecanoylphorbol Acetate co-treated with Ionomycin] results in increased expression of CAMKV mRNA (PMID 25613284)
- [Tetradecanoylphorbol Acetate co-treated with Ionomycin] results in decreased expression of CAMP mRNA (PMID 25613284)
- [Tetradecanoylphorbol Acetate co-treated with Ionomycin] results in increased expression of CAND1 mRNA (PMID 25613284)
- [Tetradecanoylphorbol Acetate co-treated with Ionomycin] results in increased expression of CANX mRNA (PMID 25613284)
- [Tetradecanoylphorbol Acetate co-treated with Ionomycin] results in decreased expression of CAP1 mRNA (PMID 25613284)
- [Tetradecanoylphorbol Acetate co-treated with Ionomycin] results in decreased expression of CAPN15 mRNA (PMID 25613284)
- [Tetradecanoylphorbol Acetate co-treated with Ionomycin] results in decreased expression of CAPN2 mRNA (PMID 25613284)
- [Tetradecanoylphorbol Acetate co-treated with Ionomycin] results in decreased expression of CAPN3 mRNA (PMID 25613284)
- [Tetradecanoylphorbol Acetate co-treated with Ionomycin] results in increased expression of CAPNS1 mRNA (PMID 25613284)
- [Tetradecanoylphorbol Acetate co-treated with Ionomycin] results in increased expression of CAPRIN1 mRNA (PMID 25613284)
- [Tetradecanoylphorbol Acetate co-treated with Ionomycin] results in decreased expression of CAPZB mRNA (PMID 25613284)
- [Tetradecanoylphorbol Acetate co-treated with Ionomycin] results in decreased expression of CARD6 mRNA (PMID 25613284)
- [Tetradecanoylphorbol Acetate co-treated with Ionomycin] results in decreased expression of CARF mRNA (PMID 25613284)
- [Tetradecanoylphorbol Acetate co-treated with Ionomycin] results in increased expression of CASK mRNA (PMID 25613284)
- [Tetradecanoylphorbol Acetate co-treated with Ionomycin] results in decreased expression of CASP1 mRNA (PMID 25613284)
- [Tetradecanoylphorbol Acetate co-treated with Ionomycin] results in decreased expression of CASP16 mRNA (PMID 25613284)
- [Tetradecanoylphorbol Acetate co-treated with Ionomycin] affects the expression of CASP3 mRNA (PMID 25613284)
- [Tetradecanoylphorbol Acetate co-treated with Ionomycin] results in decreased expression of CASP4 mRNA (PMID 25613284)
- [Tetradecanoylphorbol Acetate co-treated with Ionomycin] results in decreased expression of CASP6 mRNA (PMID 25613284)
- [Tetradecanoylphorbol Acetate co-treated with Ionomycin] results in decreased expression of CASP8 mRNA (PMID 25613284)
- [Tetradecanoylphorbol Acetate co-treated with Ionomycin] results in decreased expression of CASP9 mRNA (PMID 25613284)
- [Tetradecanoylphorbol Acetate co-treated with Ionomycin] results in decreased expression of CASQ1 mRNA (PMID 25613284)
- [Tetradecanoylphorbol Acetate co-treated with Ionomycin] results in increased expression of CASS4 mRNA (PMID 25613284)
- [Tetradecanoylphorbol Acetate co-treated with Ionomycin] results in decreased expression of CASZ1 mRNA (PMID 25613284)
- [Tetradecanoylphorbol Acetate co-treated with Ionomycin] results in decreased expression of CAT mRNA (PMID 25613284)
- [Tetradecanoylphorbol Acetate co-treated with Ionomycin] results in increased expression of CAVIN3 mRNA (PMID 25613284)
- [Tetradecanoylphorbol Acetate co-treated with Ionomycin] results in increased expression of CBLB mRNA (PMID 25613284)
- [Tetradecanoylphorbol Acetate co-treated with Ionomycin] results in decreased expression of CBR3 mRNA (PMID 25613284)
- [Tetradecanoylphorbol Acetate co-treated with Ionomycin] results in decreased expression of CBS mRNA (PMID 25613284)
- [Tetradecanoylphorbol Acetate co-treated with Ionomycin] affects the expression of CBX1 mRNA (PMID 25613284)
- [Tetradecanoylphorbol Acetate co-treated with Ionomycin] results in increased expression of CBX5 mRNA (PMID 25613284)
- [Tetradecanoylphorbol Acetate co-treated with Ionomycin] results in increased expression of CBY1 mRNA (PMID 25613284)
- [Tetradecanoylphorbol Acetate co-treated with Ionomycin] results in decreased expression of CC2D1B mRNA (PMID 25613284)
- [Tetradecanoylphorbol Acetate co-treated with Ionomycin] results in decreased expression of CC2D2A mRNA (PMID 25613284)
- [Tetradecanoylphorbol Acetate co-treated with Ionomycin] results in increased expression of CCBE1 mRNA (PMID 25613284)
- [Tetradecanoylphorbol Acetate co-treated with Ionomycin] results in decreased expression of CCDC107 mRNA (PMID 25613284)
- [Tetradecanoylphorbol Acetate co-treated with Ionomycin] results in decreased expression of CCDC110 mRNA (PMID 25613284)
- [Tetradecanoylphorbol Acetate co-treated with Ionomycin] results in decreased expression of CCDC112 mRNA (PMID 25613284)
- [Tetradecanoylphorbol Acetate co-treated with Ionomycin] results in decreased expression of CCDC117 mRNA (PMID 25613284)
- [Tetradecanoylphorbol Acetate co-treated with Ionomycin] results in decreased expression of CCDC125 mRNA (PMID 25613284)
- [Tetradecanoylphorbol Acetate co-treated with Ionomycin] results in increased expression of CCDC134 mRNA (PMID 25613284)
- [Tetradecanoylphorbol Acetate co-treated with Ionomycin] results in increased expression of CCDC138 mRNA (PMID 25613284)
- [Tetradecanoylphorbol Acetate co-treated with Ionomycin] results in increased expression of CCDC14 mRNA (PMID 25613284)
- [Tetradecanoylphorbol Acetate co-treated with Ionomycin] results in increased expression of CCDC157 mRNA (PMID 25613284)
- [Tetradecanoylphorbol Acetate co-treated with Ionomycin] results in decreased expression of CCDC158 mRNA (PMID 25613284)
- [Tetradecanoylphorbol Acetate co-treated with Ionomycin] results in decreased expression of CCDC17 mRNA (PMID 25613284)
- [Tetradecanoylphorbol Acetate co-treated with Ionomycin] affects the expression of CCDC18 mRNA (PMID 25613284)
- [Tetradecanoylphorbol Acetate co-treated with Ionomycin] results in increased expression of CCDC181 mRNA (PMID 25613284)
- [Tetradecanoylphorbol Acetate co-treated with Ionomycin] results in decreased expression of CCDC186 mRNA (PMID 25613284)
- [Tetradecanoylphorbol Acetate co-treated with Ionomycin] results in decreased expression of CCDC22 mRNA (PMID 25613284)
- [Tetradecanoylphorbol Acetate co-treated with Ionomycin] results in increased expression of CCDC25 mRNA (PMID 25613284)
- [Tetradecanoylphorbol Acetate co-treated with Ionomycin] results in decreased expression of CCDC28A mRNA (PMID 25613284)
- [Tetradecanoylphorbol Acetate co-treated with Ionomycin] results in increased expression of CCDC34 mRNA (PMID 25613284)
- [Tetradecanoylphorbol Acetate co-treated with Ionomycin] results in increased expression of CCDC38 mRNA (PMID 25613284)
- [Tetradecanoylphorbol Acetate co-treated with Ionomycin] results in increased expression of CCDC43 mRNA (PMID 25613284)
- [Tetradecanoylphorbol Acetate co-treated with Ionomycin] results in increased expression of CCDC50 mRNA (PMID 25613284)
- [Tetradecanoylphorbol Acetate co-treated with Ionomycin] results in decreased expression of CCDC51 mRNA (PMID 25613284)
- [Tetradecanoylphorbol Acetate co-treated with Ionomycin] results in decreased expression of CCDC57 mRNA (PMID 25613284)
- [Tetradecanoylphorbol Acetate co-treated with Ionomycin] results in decreased expression of CCDC69 mRNA (PMID 25613284)
- [Tetradecanoylphorbol Acetate co-treated with Ionomycin] results in decreased expression of CCDC77 mRNA (PMID 25613284)
- [Tetradecanoylphorbol Acetate co-treated with Ionomycin] results in decreased expression of CCDC80 mRNA (PMID 25613284)
- [Tetradecanoylphorbol Acetate co-treated with Ionomycin] results in increased expression of CCDC85A mRNA (PMID 25613284)
- [Tetradecanoylphorbol Acetate co-treated with Ionomycin] results in decreased expression of CCDC88A mRNA (PMID 25613284)
- [Tetradecanoylphorbol Acetate co-treated with Ionomycin] results in increased expression of CCL1 mRNA (PMID 25613284)
- [Tetradecanoylphorbol Acetate co-treated with Ionomycin] results in increased expression of CCL2 mRNA (PMID 25613284)
- [Tetradecanoylphorbol Acetate co-treated with Ionomycin] results in increased expression of CCL20 mRNA (PMID 25613284)
- [Tetradecanoylphorbol Acetate co-treated with Ionomycin] results in decreased expression of CCL21 mRNA (PMID 25613284)
- [Tetradecanoylphorbol Acetate co-treated with Ionomycin] results in increased expression of CCL22 mRNA (PMID 25613284)
- [Tetradecanoylphorbol Acetate co-treated with Ionomycin] results in increased expression of CCL27 mRNA (PMID 25613284)
- [Tetradecanoylphorbol Acetate co-treated with Ionomycin] results in increased expression of CCL3 mRNA (PMID 25613284)
- [Tetradecanoylphorbol Acetate co-treated with Ionomycin] results in increased expression of CCL4 mRNA (PMID 25613284)
- [Tetradecanoylphorbol Acetate co-treated with Ionomycin] results in decreased expression of CCM2 mRNA (PMID 25613284)
- [Tetradecanoylphorbol Acetate co-treated with Ionomycin] results in increased expression of CCN1 mRNA (PMID 25613284)
- [Tetradecanoylphorbol Acetate co-treated with Ionomycin] results in increased expression of CCNA2 mRNA (PMID 25613284)
- [Tetradecanoylphorbol Acetate co-treated with Ionomycin] affects the expression of CCNB1 mRNA (PMID 25613284)
- [Tetradecanoylphorbol Acetate co-treated with Ionomycin] results in increased expression of CCNB1IP1 mRNA (PMID 25613284)
- [Tetradecanoylphorbol Acetate co-treated with Ionomycin] affects the expression of CCNB2 mRNA (PMID 25613284)
- [Tetradecanoylphorbol Acetate co-treated with Ionomycin] results in increased expression of CCNC mRNA (PMID 25613284)
- [Tetradecanoylphorbol Acetate co-treated with Ionomycin] results in increased expression of CCND3 mRNA (PMID 25613284)
- [Tetradecanoylphorbol Acetate co-treated with Ionomycin] results in decreased expression of CCNDBP1 mRNA (PMID 25613284)
- [Tetradecanoylphorbol Acetate co-treated with Ionomycin] results in increased expression of CCNE1 mRNA (PMID 25613284)
- [Tetradecanoylphorbol Acetate co-treated with Ionomycin] results in increased expression of CCNE2 mRNA (PMID 25613284)
- [Tetradecanoylphorbol Acetate co-treated with Ionomycin] results in increased expression of CCNF mRNA (PMID 25613284)
- [Tetradecanoylphorbol Acetate co-treated with Ionomycin] results in decreased expression of CCNG2 mRNA (PMID 25613284)
- [Tetradecanoylphorbol Acetate co-treated with Ionomycin] results in increased expression of CCNH mRNA (PMID 25613284)
- [Tetradecanoylphorbol Acetate co-treated with Ionomycin] results in increased expression of CCNJ mRNA (PMID 25613284)
- [Tetradecanoylphorbol Acetate co-treated with Ionomycin] results in increased expression of CCNL1 mRNA (PMID 25613284)
- [Tetradecanoylphorbol Acetate co-treated with Ionomycin] results in increased expression of CCP110 mRNA (PMID 25613284)
- [Tetradecanoylphorbol Acetate co-treated with Ionomycin] results in decreased expression of CCPG1 mRNA (PMID 25613284)
- [Tetradecanoylphorbol Acetate co-treated with Ionomycin] results in decreased expression of CCR1 mRNA (PMID 25613284)
- [Tetradecanoylphorbol Acetate co-treated with Ionomycin] results in decreased expression of CCR10 mRNA (PMID 25613284)
- [Tetradecanoylphorbol Acetate co-treated with Ionomycin] results in decreased expression of CCR3 mRNA (PMID 25613284)
- [Tetradecanoylphorbol Acetate co-treated with Ionomycin] results in decreased expression of CCR6 mRNA (PMID 25613284)
- [Tetradecanoylphorbol Acetate co-treated with Ionomycin] results in increased expression of CCR7 mRNA (PMID 25613284)
- [Tetradecanoylphorbol Acetate co-treated with Ionomycin] results in decreased expression of CCRL2 mRNA (PMID 25613284)
- [Tetradecanoylphorbol Acetate co-treated with Ionomycin] results in decreased expression of CCS mRNA (PMID 25613284)
- [Tetradecanoylphorbol Acetate co-treated with Ionomycin] results in decreased expression of CCSAP mRNA (PMID 25613284)
- [Tetradecanoylphorbol Acetate co-treated with Ionomycin] results in increased expression of CCT2 mRNA (PMID 25613284)
- [Tetradecanoylphorbol Acetate co-treated with Ionomycin] results in increased expression of CCT3 mRNA (PMID 25613284)
- [Tetradecanoylphorbol Acetate co-treated with Ionomycin] results in increased expression of CCT4 mRNA (PMID 25613284)
- [Tetradecanoylphorbol Acetate co-treated with Ionomycin] results in increased expression of CCT5 mRNA (PMID 25613284)
- [Tetradecanoylphorbol Acetate co-treated with Ionomycin] results in increased expression of CCT6A mRNA (PMID 25613284)
- [Tetradecanoylphorbol Acetate co-treated with Ionomycin] results in increased expression of CCT7 mRNA (PMID 25613284)
- [Tetradecanoylphorbol Acetate co-treated with Ionomycin] results in increased expression of CCT8 mRNA (PMID 25613284)
- [Tetradecanoylphorbol Acetate co-treated with Ionomycin] results in increased expression of CCZ1 mRNA (PMID 25613284)
- [Tetradecanoylphorbol Acetate co-treated with Ionomycin] results in decreased expression of CD101 mRNA (PMID 25613284)
- [Tetradecanoylphorbol Acetate co-treated with Ionomycin] results in decreased expression of CD14 mRNA (PMID 25613284)
- [Tetradecanoylphorbol Acetate co-treated with Ionomycin] results in decreased expression of CD164L2 mRNA (PMID 25613284)
- [Tetradecanoylphorbol Acetate co-treated with Ionomycin] results in decreased expression of CD19 mRNA (PMID 25613284)
- [Tetradecanoylphorbol Acetate co-treated with Ionomycin] results in decreased expression of CD1B mRNA (PMID 25613284)
- [Tetradecanoylphorbol Acetate co-treated with Ionomycin] results in increased expression of CD1C mRNA (PMID 25613284)
- [Tetradecanoylphorbol Acetate co-treated with Ionomycin] results in increased expression of CD200R1 mRNA (PMID 25613284)
- [Tetradecanoylphorbol Acetate co-treated with Ionomycin] results in decreased expression of CD22 mRNA (PMID 25613284)
- [Tetradecanoylphorbol Acetate co-treated with Ionomycin] results in decreased expression of CD244 mRNA (PMID 25613284)
- [Tetradecanoylphorbol Acetate co-treated with Ionomycin] results in increased expression of CD27 mRNA (PMID 25613284)
- [Tetradecanoylphorbol Acetate co-treated with Ionomycin] results in decreased expression of CD274 mRNA (PMID 25613284)
- [Tetradecanoylphorbol Acetate co-treated with Ionomycin] results in increased expression of CD276 mRNA (PMID 25613284)
- [Tetradecanoylphorbol Acetate co-treated with Ionomycin] results in increased expression of CD28 mRNA (PMID 25613284)
- [Tetradecanoylphorbol Acetate co-treated with Ionomycin] results in decreased expression of CD300LF mRNA (PMID 25613284)
- [Tetradecanoylphorbol Acetate co-treated with Ionomycin] results in increased expression of CD300LG mRNA (PMID 25613284)
- [Tetradecanoylphorbol Acetate co-treated with Ionomycin] results in decreased expression of CD36 mRNA (PMID 25613284)
- [Tetradecanoylphorbol Acetate co-treated with Ionomycin] results in decreased expression of CD37 mRNA (PMID 25613284)
- [Tetradecanoylphorbol Acetate co-treated with Ionomycin] results in decreased expression of CD38 mRNA (PMID 25613284)
- [Tetradecanoylphorbol Acetate co-treated with Ionomycin] results in increased expression of CD40 mRNA (PMID 25613284)
- [Tetradecanoylphorbol Acetate co-treated with Ionomycin] results in increased expression of CD40LG mRNA (PMID 25613284)
- [Tetradecanoylphorbol Acetate co-treated with Ionomycin] results in decreased expression of CD44 mRNA (PMID 25613284)
- [Tetradecanoylphorbol Acetate co-treated with Ionomycin] results in increased expression of CD5 mRNA (PMID 25613284)
- [Tetradecanoylphorbol Acetate co-treated with Ionomycin] results in decreased expression of CD53 mRNA (PMID 25613284)
- [Tetradecanoylphorbol Acetate co-treated with Ionomycin] results in decreased expression of CD63 mRNA (PMID 25613284)
- [Tetradecanoylphorbol Acetate co-treated with Ionomycin] results in decreased expression of CD68 mRNA (PMID 25613284)
- [Tetradecanoylphorbol Acetate co-treated with Ionomycin] results in increased expression of CD70 mRNA (PMID 25613284)
- [Tetradecanoylphorbol Acetate co-treated with Ionomycin] results in decreased expression of CD74 mRNA (PMID 25613284)
- [Tetradecanoylphorbol Acetate co-treated with Ionomycin] results in decreased expression of CD79B mRNA (PMID 25613284)
- [Tetradecanoylphorbol Acetate co-treated with Ionomycin] results in increased expression of CD82 mRNA (PMID 25613284)
- [Tetradecanoylphorbol Acetate co-treated with Ionomycin] results in increased expression of CD83 mRNA (PMID 25613284)
- [Tetradecanoylphorbol Acetate co-treated with Ionomycin] results in increased expression of CD84 mRNA (PMID 25613284)
- [Tetradecanoylphorbol Acetate co-treated with Ionomycin] results in decreased expression of CD9 mRNA (PMID 25613284)
- [Tetradecanoylphorbol Acetate co-treated with Ionomycin] results in increased expression of CDA mRNA (PMID 25613284)
- [Tetradecanoylphorbol Acetate co-treated with Ionomycin] results in increased expression of CDADC1 mRNA (PMID 25613284)
- [Tetradecanoylphorbol Acetate co-treated with Ionomycin] results in decreased expression of CDC123 mRNA (PMID 25613284)
- [Tetradecanoylphorbol Acetate co-treated with Ionomycin] affects the expression of CDC20 mRNA (PMID 25613284)
- [Tetradecanoylphorbol Acetate co-treated with Ionomycin] results in increased expression of CDC23 mRNA (PMID 25613284)
- [Tetradecanoylphorbol Acetate co-treated with Ionomycin] results in increased expression of CDC25A mRNA (PMID 25613284)
- [Tetradecanoylphorbol Acetate co-treated with Ionomycin] results in decreased expression of CDC25B mRNA (PMID 25613284)
- [Tetradecanoylphorbol Acetate co-treated with Ionomycin] affects the expression of CDC26 mRNA (PMID 25613284)
- [Tetradecanoylphorbol Acetate co-treated with Ionomycin] results in decreased expression of CDC42SE1 mRNA (PMID 25613284)
- [Tetradecanoylphorbol Acetate co-treated with Ionomycin] results in increased expression of CDC6 mRNA (PMID 25613284)
- [Tetradecanoylphorbol Acetate co-treated with Ionomycin] results in increased expression of CDC7 mRNA (PMID 25613284)
- [Tetradecanoylphorbol Acetate co-treated with Ionomycin] affects the expression of CDCA2 mRNA (PMID 25613284)
- [Tetradecanoylphorbol Acetate co-treated with Ionomycin] results in increased expression of CDCA7 mRNA (PMID 25613284)
- [Tetradecanoylphorbol Acetate co-treated with Ionomycin] results in decreased expression of CDCA7L mRNA (PMID 25613284)
- [Tetradecanoylphorbol Acetate co-treated with Ionomycin] results in increased expression of CDCA8 mRNA (PMID 25613284)
- [Tetradecanoylphorbol Acetate co-treated with Ionomycin] results in increased expression of CDH23 mRNA (PMID 25613284)
- [Tetradecanoylphorbol Acetate co-treated with Ionomycin] results in decreased expression of CDH24 mRNA (PMID 25613284)
- [Tetradecanoylphorbol Acetate co-treated with Ionomycin] affects the expression of CDK1 mRNA (PMID 25613284)
- [Tetradecanoylphorbol Acetate co-treated with Ionomycin] results in decreased expression of CDK13 mRNA (PMID 25613284)
- [Tetradecanoylphorbol Acetate co-treated with Ionomycin] results in decreased expression of CDK18 mRNA (PMID 25613284)
- [Tetradecanoylphorbol Acetate co-treated with Ionomycin] results in increased expression of CDK4 mRNA (PMID 25613284)
- [Tetradecanoylphorbol Acetate co-treated with Ionomycin] results in increased expression of CDK5R1 mRNA (PMID 25613284)
- [Tetradecanoylphorbol Acetate co-treated with Ionomycin] results in increased expression of CDK6 mRNA (PMID 25613284)
- [Tetradecanoylphorbol Acetate co-treated with Ionomycin] results in increased expression of CDK7 mRNA (PMID 25613284)
- [Tetradecanoylphorbol Acetate co-treated with Ionomycin] results in increased expression of CDK8 mRNA (PMID 25613284)
- [Tetradecanoylphorbol Acetate co-treated with Ionomycin] results in increased expression of CDKN1A mRNA (PMID 25613284)
- [Tetradecanoylphorbol Acetate co-treated with Ionomycin] results in decreased expression of CDKN1B mRNA (PMID 25613284)
- [Tetradecanoylphorbol Acetate co-treated with Ionomycin] results in increased expression of CDKN2AIPNL mRNA (PMID 25613284)
- [Tetradecanoylphorbol Acetate co-treated with Ionomycin] results in decreased expression of CDKN2D mRNA (PMID 25613284)
- [Tetradecanoylphorbol Acetate co-treated with Ionomycin] affects the expression of CDKN3 mRNA (PMID 25613284)
- [Tetradecanoylphorbol Acetate co-treated with Ionomycin] results in decreased expression of CDPF1 mRNA (PMID 25613284)
- [Tetradecanoylphorbol Acetate co-treated with Ionomycin] results in increased expression of CDV3 mRNA (PMID 25613284)
- [Tetradecanoylphorbol Acetate co-treated with Ionomycin] results in increased expression of CDYL2 mRNA (PMID 25613284)
- [Tetradecanoylphorbol Acetate co-treated with Ionomycin] results in decreased expression of CEBPA mRNA (PMID 25613284)
- [Tetradecanoylphorbol Acetate co-treated with Ionomycin] results in decreased expression of CEBPB mRNA (PMID 25613284)
- [Tetradecanoylphorbol Acetate co-treated with Ionomycin] results in decreased expression of CEBPD mRNA (PMID 25613284)
- [Tetradecanoylphorbol Acetate co-treated with Ionomycin] results in decreased expression of CEBPE mRNA (PMID 25613284)
- [Tetradecanoylphorbol Acetate co-treated with Ionomycin] results in increased expression of CEBPG mRNA (PMID 25613284)
- [Tetradecanoylphorbol Acetate co-treated with Ionomycin] results in increased expression of CEBPZ mRNA (PMID 25613284)
- [Tetradecanoylphorbol Acetate co-treated with Ionomycin] results in decreased expression of CECR2 mRNA (PMID 25613284)
- [Tetradecanoylphorbol Acetate co-treated with Ionomycin] results in increased expression of CELF1 mRNA (PMID 25613284)
- [Tetradecanoylphorbol Acetate co-treated with Ionomycin] results in decreased expression of CELF2 mRNA (PMID 25613284)
- [Tetradecanoylphorbol Acetate co-treated with Ionomycin] results in increased expression of CELSR2 mRNA (PMID 25613284)
- [Tetradecanoylphorbol Acetate co-treated with Ionomycin] results in decreased expression of CEMIP2 mRNA (PMID 25613284)
- [Tetradecanoylphorbol Acetate co-treated with Ionomycin] results in decreased expression of CENATAC mRNA (PMID 25613284)
- [Tetradecanoylphorbol Acetate co-treated with Ionomycin] affects the expression of CENPA mRNA (PMID 25613284)
- [Tetradecanoylphorbol Acetate co-treated with Ionomycin] affects the expression of CENPC mRNA (PMID 25613284)
- [Tetradecanoylphorbol Acetate co-treated with Ionomycin] affects the expression of CENPE mRNA (PMID 25613284)
- [Tetradecanoylphorbol Acetate co-treated with Ionomycin] affects the expression of CENPF mRNA (PMID 25613284)
- [Tetradecanoylphorbol Acetate co-treated with Ionomycin] affects the expression of CENPH mRNA (PMID 25613284)
- [Tetradecanoylphorbol Acetate co-treated with Ionomycin] affects the expression of CENPL mRNA (PMID 25613284)
- [Tetradecanoylphorbol Acetate co-treated with Ionomycin] results in increased expression of CENPN mRNA (PMID 25613284)
- [Tetradecanoylphorbol Acetate co-treated with Ionomycin] results in increased expression of CENPP mRNA (PMID 25613284)
- [Tetradecanoylphorbol Acetate co-treated with Ionomycin] results in increased expression of CENPS mRNA (PMID 25613284)
- [Tetradecanoylphorbol Acetate co-treated with Ionomycin] results in increased expression of CENPT mRNA (PMID 25613284)
- [Tetradecanoylphorbol Acetate co-treated with Ionomycin] affects the expression of CENPU mRNA (PMID 25613284)
- [Tetradecanoylphorbol Acetate co-treated with Ionomycin] results in increased expression of CENPV mRNA (PMID 25613284)
- [Tetradecanoylphorbol Acetate co-treated with Ionomycin] results in increased expression of CENPW mRNA (PMID 25613284)
- [Tetradecanoylphorbol Acetate co-treated with Ionomycin] results in increased expression of CEP128 mRNA (PMID 25613284)
- [Tetradecanoylphorbol Acetate co-treated with Ionomycin] results in increased expression of CEP135 mRNA (PMID 25613284)
- [Tetradecanoylphorbol Acetate co-treated with Ionomycin] affects the expression of CEP152 mRNA (PMID 25613284)
- [Tetradecanoylphorbol Acetate co-treated with Ionomycin] results in increased expression of CEP164 mRNA (PMID 25613284)
- [Tetradecanoylphorbol Acetate co-treated with Ionomycin] results in decreased expression of CEP170 mRNA (PMID 25613284)
- [Tetradecanoylphorbol Acetate co-treated with Ionomycin] affects the expression of CEP192 mRNA (PMID 25613284)
- [Tetradecanoylphorbol Acetate co-treated with Ionomycin] results in increased expression of CEP290 mRNA (PMID 25613284)
- [Tetradecanoylphorbol Acetate co-treated with Ionomycin] affects the expression of CEP44 mRNA (PMID 25613284)
- [Tetradecanoylphorbol Acetate co-treated with Ionomycin] affects the expression of CEP55 mRNA (PMID 25613284)
- [Tetradecanoylphorbol Acetate co-treated with Ionomycin] results in increased expression of CEP57 mRNA (PMID 25613284)
- [Tetradecanoylphorbol Acetate co-treated with Ionomycin] results in increased expression of CEP57L1 mRNA (PMID 25613284)
- [Tetradecanoylphorbol Acetate co-treated with Ionomycin] results in increased expression of CEP78 mRNA (PMID 25613284)
- [Tetradecanoylphorbol Acetate co-treated with Ionomycin] results in increased expression of CEP85L mRNA (PMID 25613284)
- [Tetradecanoylphorbol Acetate co-treated with Ionomycin] results in decreased expression of CEP95 mRNA (PMID 25613284)
- [Tetradecanoylphorbol Acetate co-treated with Ionomycin] results in increased expression of CEP97 mRNA (PMID 25613284)
- [Tetradecanoylphorbol Acetate co-treated with Ionomycin] results in decreased expression of CERCAM mRNA (PMID 25613284)
- [Tetradecanoylphorbol Acetate co-treated with Ionomycin] results in increased expression of CERS4 mRNA (PMID 25613284)
- [Tetradecanoylphorbol Acetate co-treated with Ionomycin] results in decreased expression of CERS5 mRNA (PMID 25613284)
- [Tetradecanoylphorbol Acetate co-treated with Ionomycin] results in decreased expression of CERS6 mRNA (PMID 25613284)
- [Tetradecanoylphorbol Acetate co-treated with Ionomycin] results in decreased expression of CERT1 mRNA (PMID 25613284)
- [Tetradecanoylphorbol Acetate co-treated with Ionomycin] results in increased expression of CETN3 mRNA (PMID 25613284)
- [Tetradecanoylphorbol Acetate co-treated with Ionomycin] results in increased expression of CFAP263 mRNA (PMID 25613284)
- [Tetradecanoylphorbol Acetate co-treated with Ionomycin] results in increased expression of CFAP36 mRNA (PMID 25613284)
- [Tetradecanoylphorbol Acetate co-treated with Ionomycin] results in decreased expression of CFAP43 mRNA (PMID 25613284)
- [Tetradecanoylphorbol Acetate co-treated with Ionomycin] results in increased expression of CFLAR mRNA (PMID 25613284)
- [Tetradecanoylphorbol Acetate co-treated with Ionomycin] results in decreased expression of CFP mRNA (PMID 25613284)
